Disease: fibrosarcoma of soft tissue
Species: Homo sapiens
Database: PhosphoSitePlus disease-associated sites

Proteins with increased modification (1):
- STAT3 (signal transducer and activator of transcription 3): Y705-p increased (Y705 phosphorylation was significantly associated with tumor grade.); PMID 21575192

Proteins with other changes (1):
- MMP14 (matrix metallopeptidase 14): Y573-p mutation of site (experimental mustation of site interferes with tumor cell proliferation and tumor growth); PMID 18621744
